Relations of Homo sapiens PHGDH in Recon X, through Pathway Commons
Pathway Commons derived these pairs by rule from the database's reactions. Any PMIDs belong to those reactions, and may not test the pair.

PHGDH catalyses a step that follows the step catalysed by ACOT2 [PMID 216417, 2537226, 6252205, 10713460, 16753811]; ACOT4 [PMID 216417, 2537226, 6252205, 10713460, 16753811]; ACOT7 [PMID 216417, 2537226, 6252205, 10713460, 16753811]; ACYP1 [PMID 3039264, 7796909, 10713460]; ACYP2 [PMID 3039264, 7796909, 10713460]; BAAT [PMID 216417, 2537226, 6252205, 10713460, 16753811]; BPGM [PMID 254224, 10713460, 11751922, 15949708, 17052986, 21045285 and 2 more]; EGFL8 [PMID 216417, 2537226, 6252205, 10713460, 16753811]; ESPN [PMID 216417, 2537226, 6252205, 10713460, 16753811]; MIA3 [PMID 10713460]; PGAM1 [PMID 254224, 2543188, 10713460, 11751922, 15949708, 17052986 and 2 more]; PGK1 [PMID 1278465, 3453121, 5009693, 6771269, 7391027, 10713460 and 3 more]; PGK2 [PMID 1278465, 3453121, 5009693, 6771269, 7391027, 10713460 and 2 more]; PPT1 [PMID 216417, 2537226, 6252205, 10713460, 16753811]; PPT2 [PMID 216417, 2537226, 6252205, 10713460, 16753811]; RWDD2A [PMID 3039264, 7796909, 10713460].
PHGDH catalyses a step that precedes the step catalysed by PSAT1 [PMID 10713460, 11751922, 12633500, 19235232].
PHGDH controls consumption of 3-phosphonato-D-glycerate(3-) [PMID 10713460, 11751922, 19235232].
PHGDH controls production of 3-phosphonatooxypyruvate(3-) [PMID 10713460, 11751922].